Citric Acid Cycle in Methanosarcina acetivorans C2A
Subsystem of OptFlux repository model iVS941, a genome-scale metabolic model of Methanosarcina acetivorans C2A. It holds 6 reactions and 11 genes.
The model file names no subsystems; reactions are grouped by the subsystem or pathway that their identifiers have in BiGG, VMH, KEGG or MetaCyc, so a group may be only a fragment of its pathway.

- Fumarate + H2O <-> L Malate in the cytosol. fumarase (EC 4.2.1.2), encoded by fumC or (MA_RS12985 and MA_RS12990).
- L Malate + NAD+ <-> H + Nicotinamide adenine dinucleotide reduced + Oxaloacetate in the cytosol. malate dehydrogenase (EC 1.1.1.299, 1.1.1.37), encoded by MA_RS19105.
- Acetyl CoA + H2O + Oxaloacetate -> Citrate + CoA + H in the cytosol. citrate synthase (EC 2.3.3.1, 2.3.3.16, 2.3.3.3), encoded by MA_RS01330.
- Citrate <-> Isocitrate in the cytosol. aconitase (EC 4.2.1.3), encoded by acnA.
- Isocitrate + NADP+ <-> 2 Oxoglutarate + CO2 + Nicotinamide adenine dinucleotide phosphate reduced in the cytosol. isocitrate dehydrogenase NADP (EC 1.1.1.42), encoded by MA_RS01080 or MA_RS19530 or MA_RS22270.
- 2 Oxoglutarate + CoA + 2 ferredoxin oxidized 2[4Fe 4S] <-> CO2 + 2 ferredoxin reduced 2[4Fe 4S] + H + Succinyl CoA in the cytosol. 2 oxoglutarate synthase reversible, encoded by MA_RS16080 and MA_RS16085.

Genes: acnA, MA_RS01330, fumC, MA_RS12985, MA_RS12990, MA_RS01080, MA_RS19530, MA_RS22270, MA_RS19105, MA_RS16080, MA_RS16085